Tcp1: innate immunity interactions
Curated in InnateDB. Organism: Mus musculus.

Eed interacts with Tcp1 (physical association). coimmunoprecipitation, stem cell, embryo, PMID 24457600; affinity chromatography technology, PMID 24457600
Stat4 interacts with Tcp1 (transcriptional regulation; Tcp1 dna). chromatin immunoprecipitation array, CD4-positive helper T cell, PMID 19710469
Tcp1 interacts with Irf8 (physical association; Tcp1 dna). chromatin immunoprecipitation array, macrophage, ascites, PMID 21731497